Simplified scheme for the regulation of cardiac selective autophagy in HFD-induced metabolic cardiomyopathy
Autophagy in High-Fat Diet and Streptozotocin-Induced Metabolic Cardiomyopathy: Mechanisms and Therapeutic Implications. Rong Zhou, et al. Int J Mol Sci. 2025 Feb;26(4). PMC11855906, F3

A simplified scheme for the regulation of cardiac selective autophagy in HFD-induced metabolic cardiomyopathy. ER-phagy, mitophagy, and ferritinophagy are implicated in the development HFD-induced metabolic cardiomyopathy. The PINK1/Parkin ubiquitin-mediated mitophagy pathway, which involves factors such as H19, ACC2, BRD4, SQSTM1, Nampt, and SERP2, is inhibited, and the alternative Ulk1-Rab9-dependent mitophagy pathway is activated. Panels a and b, respectively, are cited from [37,109], and depict the changes in autophagy regulated by the ULK/Rab9 and Atg7/LC3 pathways during the HFD intervention. ER stress, as evidenced by a significant increase in the protein levels of PERK, IRE1α, ATF6α and CHOP, was activated in the diabetic rat heart. Although the effect has not been demonstrated in rodent models, HG treatment has been shown to enhance ER-phagy (upregulation of Sec62 and RTN3 and downregulation of FAM134B) in H9c2 cells. This finding is corroborated by the upregulation of Sec62 and RTN3, as well as the downregulation of FAM134B. HFD significantly increases ferritinophagy by activating the STAT3/NCOA4/FTH1 axis, which promotes ferroptosis due to iron overload. Solid lines represent proven mechanisms, dotted lines represent unknown mechanisms. Targeted agents enclosed in yellow oval boxes are connected to therapeutic targets by blue lines. (↓: stimulatory modification, ⫰: inhibitory modification)

Automatic matches of the figure's words to Homo sapiens gene names (unchecked): SFRP2, ULK1, TFEB, H19, BRD4, PLG, TFE3, STAT3, NCOA4, ATG7, RTN3, SEC62
